Pathway figure: Overview of the biosynthetic and catabolic pathway of cyanogenic glycosides in plants
Paper: Genome and transcriptome sequencing characterises the gene space of Macadamia integrifolia (Proteaceae). Catherine J. Nock, et al. BMC Genomics. 2016;17:937. PMC5114810, F3
